Pathway figure: Wnt pathway-targeted drugs in colorectal cancer
Paper: Wnt Pathway-Targeted Therapy in Gastrointestinal Cancers: Integrating Benchside Insights with Bedside Applications. Anirudh Nayak, et al. Cells. 2025 Feb;14(3). PMC11816596, F5

Caption: Wnt pathway-targeted drugs in colorectal cancer. The figure illustrates the various Wnt signaling targets and associated drugs that have been or are currently being evaluated in clinical trials for colorectal cancers. Figure created on https://BioRender.com and accessed on 9 December 2024
